Ras-related protein Rab-1A (gene RAB1A, UniProt P62820, HMDBP01940, locus 2p14); also called YPT1-related protein

Organism: Homo sapiens
EC: 3.6.5.2
Location: Golgi apparatus; Endoplasmic reticulum
General function: Involved in GTP binding
Specific function: Probably required for transit of protein from the ER through Golgi compartment. Binds GTP and GDP and possesses intrinsic GTPase activity
Domains: Ras (PF00071)

Associated metabolites
Guanosine triphosphate

Gene Ontology
Function: nucleotide binding; guanyl ribonucleotide binding; guanyl nucleotide binding; gtp binding; binding; purine nucleotide binding
Process: protein transport; transport; intracellular signal transduction; small gtpase mediated signal transduction; establishment of localization; signal transduction; biological regulation; regulation of biological process; regulation of cellular process

References
PMID 14702039, PMID 15489334, PMID 11230166, PMID 17974005, PMID 7991565, PMID 2501306, PMID 1902553